An enzyme

## Reaction
3-dehydro-L-gulonate + NAD(P)+ = (4R,5S)-4,5,6-trihydroxy-2,3-dioxohexanoate + NAD(P)H + H+

## Reactions in KEGG
3-Dehydro-L-gulonate + NAD+ <=> (4R,5S)-4,5,6-Trihydroxy-2,3-dioxohexanoate + NADH + H+ (R02637)
3-Dehydro-L-gulonate + NADP+ <=> (4R,5S)-4,5,6-Trihydroxy-2,3-dioxohexanoate + NADPH + H+ (R02639)

## Substrates
3-dehydro-L-gulonate; NAD+; NADP+

## Products
(4R,5S)-4,5,6-trihydroxy-2,3-dioxohexanoate; NADH; NADPH; H+

## Pathways
Pentose and glucuronate interconversions (map00040)
Ascorbate and aldarate metabolism (map00053)
Metabolic pathways (map01100)

Name of this enzyme: 3-dehydro-L-gulonate 2-dehydrogenase
EC 1.1.1.130
Class: Oxidoreductases > Acting on the CH-OH group of donors > With NAD+ or NADP+ as acceptor
Systematic name: 3-dehydro-L-gulonate:NAD(P)+ 2-oxidoreductase
Also called: 3-keto-L-gulonate dehydrogenase; 3-ketogulonate dehydrogenase; 3-keto-L-gulonate dehydrogenase; 3-ketogulonate dehydrogenase

## Orthologs
3-dehydro-L-gulonate 2-dehydrogenase (dlgD, K08092): E. coli yiaK

## History
EC 1.1.1.130 created 1972

## References
VOLK WA and LARSEN JL. beta-Keto-L-gulonic acid as an intermediate in the bacterial metabolism of ascorbic acid. J Biol Chem 237:2454-7 (1962) PMID:13926592
